Pathway: pyridoxal 5'-phosphate biosynthesis
Organism: Staphylococcus aureus (strain Mu3 / ATCC 700698)

Class: Cofactor biosynthesis

Member: Pyridoxal 5'-phosphate synthase subunit PdxS, gene pdxS (SAHV_0516), UniProt A7WYT1, EC 4.3.3.6
  aldehydo-D-ribose 5-phosphate + D-glyceraldehyde 3-phosphate + L-glutamine = pyridoxal 5'-phosphate + L-glutamate + phosphate + 3 H2O + H(+) [RHEA:31507]
  Evidence for the pathway: by sequence model
Member: Pyridoxal 5'-phosphate synthase subunit PdxT, gene pdxT (SAHV_0517), UniProt A7WYT2, EC 4.3.3.6, 3.5.1.2
  aldehydo-D-ribose 5-phosphate + D-glyceraldehyde 3-phosphate + L-glutamine = pyridoxal 5'-phosphate + L-glutamate + phosphate + 3 H2O + H(+) [RHEA:31507]
  L-glutamine + H2O = L-glutamate + NH4(+) [RHEA:15889]
  Evidence for the pathway: by sequence model
